Isoproterenol
Sus scrofa, Comparative Toxicogenomics Database, MeSH D007545

Effects on cell and tissue processes:
- Isoproterenol inhibits the reaction [Verapamil results in decreased regulation of heart rate], in Heart (PMID 8426013)
- Isoproterenol inhibits the reaction [15-Hydroxy-11 alpha,9 alpha-(epoxymethano)prosta-5,13-dienoic Acid results in increased vasoconstriction], in Basilar Artery (PMID 27260673)
- Isoproterenol inhibits the reaction [Oxygen deficiency results in increased vasoconstriction], in Lung, Blood Vessels (PMID 7075232)
